Small molecule ERK5 kinase inhibitors paradoxically activate ERK5 signalling: be careful what you wish for…
Small molecule ERK5 kinase inhibitors paradoxically activate ERK5 signalling: be careful what you wish for…. Simon J. Cook, et al. Biochem Soc Trans. 2020 Oct 30;48(5):1859-1875. PMC7609025, F1

EGFR activation of the MEK5–ERK5 signalling pathway and the cell-based assays used to measure activation and inhibition by MEK5i and ERK5i (A) ERK5 autophosphorylation assay, (B) ERK5-driven MEF2 and AP-1 reporter assays, (C) ERK5-driven MEF2:GAL4 reporter assay. Figure created using bioRENDER.com.
